# Trichloroethene + 2 H+ <=> cis-1,2-Dichloroethene + Hydrochloric acid
KEGG reaction R05501

## Equation
Trichloroethene + 2 H+ <=> cis-1,2-Dichloroethene + Hydrochloric acid

## Compounds
* H+ (C00080, H)
* Hydrochloric acid (C01327, HCl)
* Trichloroethene (C06790, C2HCl3)
* cis-1,2-Dichloroethene (C06792, C2H2Cl2)

## Substrate-product pairs
* Trichloroethene / cis-1,2-Dichloroethene (RC01398)

## Pathways
* Chloroalkane and chloroalkene degradation (map00625)
* Metabolic pathways (map01100)
* Microbial metabolism in diverse environments (map01120)

## Enzymes
* 1.97.1.9 selenate reductase (cytochrome c) (EC 1.21.99.5)

## Orthologs
* tetrachloroethene reductive dehalogenase (pceA, K21647)
* tetrachloroethene reductive dehalogenase membrane anchor (pceB, K21648)

## Comment
* trichloroethene reductive dehalogenase
